N-(11,12-epoxy-5Z,8Z,14Z-eicosatrienoyl)-ethanolamine (cpd37656) in ModelSEED biochemistry

formula C22H37NO3, charge 0; SMILES CCCCC/C=C\CC1OC1C/C=C\C/C=C\CCCC(=O)NCCO; InChIKey TYRRSRADDAROSO-KROJNAHFSA-N

Synonyms: (5Z,8Z)-N-(2-hydroxyethyl)-10-{3-[(2Z)-oct-2-en-1-yl]oxiran-2-yl}deca-5,8-dienamide; 11(12)-EET-EA; 11(12)-EpETrE-EA; 11,12-EET-EA; N-[(5Z,8Z,14Z)-11,12-epoxyicosatrienoyl]ethanolamine; N-(11,12-epoxy-5Z,8Z,14Z-icosatrienoyl)ethanolamine

MetaCyc CPD66-110; ChEBI 136990

Formed in:
- O2 + Anandamide + reduced [NADPH--hemoprotein reductase] <=> H2O + H+ + N-(11,12-epoxy-5Z,8Z,14Z-eicosatrienoyl)-ethanolamine + oxidized [NADPH--hemoprotein reductase] (rxn53431)
- O2 + Anandamide + Reduced flavin <=> H2O + H+ + Flavin + N-(11,12-epoxy-5Z,8Z,14Z-eicosatrienoyl)-ethanolamine (rxn58890)